Organism: Homo sapiens
Source: CORUM
Cell line: brain tissue (cortical and hippocampal areas)
Purification: coimmunoprecipitation; confocal microscopy
Reference: PMID 19595769

Subunits (3):
- CAV1 (caveolin 1): Caveolin-1
- ESR1 (estrogen receptor 1): Estrogen receptor
- VDAC1 (voltage dependent anion channel 1): Non-selective voltage-gated ion channel VDAC1

Complex: CAV1-ESR1-VDAC1 complex
Voltage-dependent anion channel (VDAC) is a mitochondrial porin also found in the neuronal membrane (pl-VDAC), where its function may be related to redox homeostasis and apoptosis. In Alzheimer's disease (AD) brains, VDAC was accumulated in caveolae, and it was observed in dystrophic neurites of senile plaques, whereas ESR1 (ERalpha) was expressed in astrocytes surrounding the plaques. The co-precipitation of VDAC and 67 kDa-ERalpha in temporal cortex and hippocampus was shown. pl-VDAC and mERalpha also form a complex with scaffolding caveolin-1 which likely provides mERalpha stability at the plasma membrane (compare CORUM:5862).
Functions: plasma membrane; voltage-gated monoatomic anion channel activity
Disease: The VDAC and ERalpha interaction in caveolae from human cortex is altered in Alzheimer's disease.
